# SB 272183
Type: synthetic organic

Targets:
- 5-HT1A receptor [HTR1A] (antagonist; pKi 8.0; human; PMID 11454652)
- 5-HT1B receptor [HTR1B] (antagonist; pKi 8.1; human; PMID 11454652)
- 5-HT1D receptor [HTR1D] (antagonist; pKi 8.7; human; PMID 11454652)